Disease: Neurodevelopmental disorder with or without variable brain abnormalities
KEGG disease H02862
Category: Congenital malformation

Neurodevelopmental disorder with or without variable brain abnormalities (NEDBA) is caused by heterozygous mutations in the MAPK8IP3 gene and is characterized by developmental delay and/or intellectual disability with variable brain anomalies such as perisylvian polymicrogyria, as well as cerebral and cerebellar atrophy.

Genes
MAPK8IP3 (mitogen-activated protein kinase 8 interacting protein 3)

Pathways
MAPK signaling pathway (hsa04010)

Networks
Cytoskeleton in neurons (nt06541)

Classification
Human diseases in ICD-11 classification > 20 Developmental anomalies > LD90  Conditions with disorders of intellectual development as a relevant clinical feature
Pathway-based classification of diseases > Cellular process > nt06541  Cytoskeleton in neurons

Cross-references
ICD-11: LD90.Y
OMIM: 618443

References
Platzer K et al. De Novo Variants in MAPK8IP3 Cause Intellectual Disability with Variable Brain Anomalies. Am J Hum Genet 104:203-212 (2019) doi:10.1016/j.ajhg.2018.12.008
